Organism: Homo sapiens
Source: UbiBrowser, known E3 ligase substrates

Substrates (6):
- HSPA5 (heat shock protein family A (Hsp70) member 5): PMID 41126348
- RELA (RELA proto-oncogene, NF-kB subunit): PMID 31958511
- TRIM7 (tripartite motif containing 7): PMID 35893676
- RNF187 (ring finger protein 187): PMID 25851810
- BRMS1 (BRMS1 transcriptional repressor and anoikis regulator): PMID 32853985
- STING1 (stimulator of interferon response cGAMP interactor 1): PMID 32126128

E3 family: RING
E3 ubiquitin ligase: TRIM7 (tripartite motif containing 7)
